nitrile hydratase (EC 4.2.1.84): catalytic mechanism

Iron-dependent nitrile hydratases (NHases) are mononuclear iron enzymes that catalyse the hydration of a large number of diverse nitriles to their corresponding amides. NHases are activated through the photochemical activation of water in which a bound NO is replaced with HO-. Organisms expressing NHases are capable of utilising aliphatic nitriles as the sole source of nitrogen. NHases consist of alpha and beta heterodimers. These enzymes have importance as biocatalysts, for example in the production of acrylamide, and in bioremediation and have been efficiently used for the industrial production of acrylamide from acrylonitrile and for the removal of nitriles from wastewater.
Reference protein: Iron-containing nitrile hydratase subunit alpha, nthA (P13448) of Rhodococcus erythropolis (Arthrobacter picolinophilus); Iron-containing nitrile hydratase subunit beta, nthB (P13449) of Rhodococcus erythropolis (Arthrobacter picolinophilus)
Reaction: nitrile (CHEBI:18379) + water (CHEBI:15377) => aliphatic amide (CHEBI:65285)

Catalytic residues:
- Cys110 (Cys109 in PDB 2ahj chain A, CATH 3.90.330.10): metal ligand, nucleofuge, nucleophile
- Cys115 (Cys114 in PDB 2ahj chain A, CATH 3.90.330.10), ptm, Cso: electrofuge, metal ligand, nucleophile, proton acceptor, proton donor
- Cys113 (Cys112 in PDB 2ahj chain A, CATH 3.90.330.10), ptm, Csd: metal ligand
- Ser114 (Ser113 in PDB 2ahj chain A, CATH 3.90.330.10): proton acceptor, proton donor, proton relay
- Arg56 (Arg56 in PDB 2ahj chain B, CATH 1.10.472.20): electrostatic stabiliser, proton acceptor, proton donor
- Ser114 (Ser113 in PDB 2ahj chain A, CATH 3.90.330.10), main-N: metal ligand
- Tyr72 (Tyr72 in PDB 2ahj chain B, CATH 1.10.472.20): proton acceptor, proton donor
- Tyr76 (Tyr76 in PDB 2ahj chain B, CATH 1.10.472.20): increase acidity, increase basicity

Mechanism proposal 1 (rating 3 of 3): In this mechanism proposal, Cys-SO- acts as the nucleophile, performing a direct nucleophilic attack on the metal-coordinated nitrile. The resulting cyclic intermediate is subsequently cleaved through attack of the axial cysteine on the sulfenate, thereby forming a disulfide bond. In this mechanism, nitrile hydration occurs without directly involving a water molecule. Subsequent water-mediated disulfide cleavage regenerates the active site.
Step 1. The nitrile displaces a water molecule. The Cso hydroxide then initates a nucleophilic attack on the carbon of the nitrile.
Step 2. Cys109A initiates a nucleophilic attack on the sulfur of Cso114, forming a disulfide bond and eliminating the nitrile intermediate. A proton is transferred from Tyr72B, via Ser113A, to the ngatvely charged nitrogen of the intermediate.
Step 3. The negatively charged nitrogen abstracts a proton from Arg56B.
Step 4. Two water molecules enter the active site, one binds to the iron ion, displacing the substrate. Then, the negatively charged Tyrosine (Tyr72B) abstracts a proton Ser113A, which in turn abstracts a proton from the iron bound water. This then abstracts a proton from a second water molecule, which initiates a nucleophilic attack on the sulfur of Cso114, cleaving the disulfide bond.
Step 5. It is unclear if this step occurs in a concerted manner with the previous one. The Arg56B abstracts a proton from the OH of Cso114A, regenerating the enzyme ground state.
Chemical components: bimolecular nucleophilic addition, bimolecular nucleophilic substitution, proton transfer, tautomerisation (not keto-enol), native state of enzyme regenerated
References: Nitrile Hydrolases (PMID:10679370); Spectroscopic and computational studies of nitrile hydratase: insights into geometric and electronic structure and the mechanism of amide synthesis (PMID:26508996); Arginine 56 mutation in the β subunit of nitrile hydratase: importance of hydrogen bonding to the non-heme iron center (PMID:11001100); Crystal structure of nitrile hydratase reveals a novel iron centre in a novel fold (PMID:9195885); Post-translational modification is essential for catalytic activity of nitrile hydratase (PMID:10850812); Time-Resolved Crystallography of the Reaction Intermediate of Nitrile Hydratase: Revealing a Role for the Cysteinesulfenic Acid Ligand as a Catalytic Nucleophile (PMID:26333053); Kinetic and structural studies on roles of the serine ligand and a strictly conserved tyrosine residue in nitrile hydratase (PMID:20221653); Identification of an Active Site-bound Nitrile Hydratase Intermediate through Single Turnover Stopped-flow Spectroscopy (PMID:23589282); The Active Site Sulfenic Acid Ligand in Nitrile Hydratases Can Function as a Nucleophile (PMID:24383915); Novel non-heme iron center of nitrile hydratase with a claw setting of oxygen atoms (PMID:9586994); Unraveling the Catalytic Mechanism of Nitrile Hydratases (PMID:17150969); Full Reaction Mechanism of Nitrile Hydratase: A Cyclic Intermediate and an Unexpected Disulfide Switch (PMID:24597943); Catalytic Mechanism of Nitrile Hydratase Subsequent to Cyclic Intermediate Formation: A QM/MM Study (PMID:27007978); doi:10.1002/ejic.201601565; doi:10.1016/j.comptc.2015.07.010; Analyzing the catalytic role of active site residues in the Fe-type nitrile hydratase from Comamonas testosteroni Ni1 (PMID:26077812); doi:10.1016/j.cplett.2015.01.039; Fe-type nitrile hydratase (PMID:11293544); An enzyme controlled by light: the molecular mechanism of photoreactivity in nitrile hydratase (PMID:10354562)

Mechanism proposal 2 (rating 2 of 3): The enzyme is activated through a photochemical activation of water in which a bound NO is replaced with HO-. In this proposal, a water molecule (activated by iron, and possibly the PTM CSO residue) initiates a nucleophilic attack on the nitrile substrate. The imidic acid intermediate is displaced by an incoming water molecule and undergoes tautomerisation without the help of the active site.
Step 1. Iron activated water adds to the carbon of the nitrile molecule in a nucleophilic attack. The nitrogen of the nitrile group abstracts a proton from the incoming water molecule through a proton relay with Ser113A and Tyr72B.
Step 2. The imidic acid intermediate undergoes tautomerisation to form the amide product. The Tyr72 abstracts a proton from the incoming water (which displaces the product) via Ser113 to regenerate the active site.
Chemical components: bimolecular nucleophilic addition, assisted tautomerisation (not keto-enol), proton transfer
References: Spectroscopic and computational studies of nitrile hydratase: insights into geometric and electronic structure and the mechanism of amide synthesis (PMID:26508996); Post-translational modification is essential for catalytic activity of nitrile hydratase (PMID:10850812); Catalytic Mechanism of Nitrile Hydratase Proposed by Time-resolved X-ray Crystallography Using a Novel Substrate, tert-Butylisonitrile (PMID:18948265); High resolution X-ray molecular structure of the nitrile hydratase from Rhodococcus erythropolis AJ270 reveals posttranslational oxidation of two cysteines into sulfinic acids and a novel biocatalytic nitrile hydration mechanism (PMID:17716629); Kinetic and structural studies on roles of the serine ligand and a strictly conserved tyrosine residue in nitrile hydratase (PMID:20221653); Identification of an Active Site-bound Nitrile Hydratase Intermediate through Single Turnover Stopped-flow Spectroscopy (PMID:23589282); Arginine 56 mutation in the β subunit of nitrile hydratase: importance of hydrogen bonding to the non-heme iron center (PMID:11001100); Novel non-heme iron center of nitrile hydratase with a claw setting of oxygen atoms (PMID:9586994); Nitrile Hydrolases (PMID:10679370); An enzyme controlled by light: the molecular mechanism of photoreactivity in nitrile hydratase (PMID:10354562); Fe-type nitrile hydratase (PMID:11293544); Unraveling the Catalytic Mechanism of Nitrile Hydratases (PMID:17150969); Crystal structure of nitrile hydratase reveals a novel iron centre in a novel fold (PMID:9195885); Analyzing the catalytic role of active site residues in the Fe-type nitrile hydratase from Comamonas testosteroni Ni1 (PMID:26077812); doi:10.1016/j.comptc.2015.07.010; doi:10.1016/j.cplett.2015.01.039
